N-ribosylnicotinamide (Homo sapiens): relations recorded in Recon X
Pathway Commons derived these pairs by rule from the database's reactions. Any PMIDs belong to those reactions, and may not test the pair.

N-ribosylnicotinamide is produced from alpha-D-ribose 1-phosphate(2-) [PMID 9030766, 14704851]; nicotinamide [PMID 9030766, 14704851].
N-ribosylnicotinamide is used to produce NMN(-) [PMID 8809081, 10613898, 15137942, 17914902, 19531469, 21504897]; alpha-D-ribose 1-phosphate(2-) [PMID 9030766, 14704851]; nicotinamide [PMID 9030766, 14704851].
N-ribosylnicotinamide reacts with hydrogenphosphate [PMID 9030766, 14704851].